# excinuclease ABC subunit C
KEGG ortholog K03703
Symbol: uvrC

Pathways:
  Nucleotide excision repair (map03420)

Functional classification:
  KEGG Orthology (KO) > Brite Hierarchies > Protein families: genetic information processing > DNA repair and recombination proteins
  DNA repair and recombination proteins > Prokaryotic type > SSBR (single strand breaks repair) > NER (nucleotide excision repair) > GGR (global genome repair) factors

Genes in model organisms:
  Escherichia coli K-12 MG1655: uvrC
  Bacillus subtilis subsp. subtilis 168: uvrC
  Mycobacterium tuberculosis H37Rv: uvrC
  Pseudomonas aeruginosa PAO1: uvrC
  Synechocystis sp. PCC 6803: uvrC

Cross-references:
  COG: COG0322

References:
  Crowley DJ et al. The uvrA, uvrB and uvrC genes are required for repair of ultraviolet light induced DNA photoproducts in Halobacterium sp. NRC-1. Saline Systems 2:11 (2006) doi:10.1186/1746-1448-2-11
